DTTP biosynthesis in Xanthomonas oryzae pv. oryzae (strain MAFF 311018)

Class: Pyrimidine metabolism

Member: Thymidylate synthase, gene thyA (XOO3543), UniProt Q2NZH9, EC 2.1.1.45
  dUMP + (6R)-5,10-methylene-5,6,7,8-tetrahydrofolate = 7,8-dihydrofolate + dTMP [RHEA:12104]
  Location: Cytoplasm
  Evidence for the pathway: by sequence model
